MNXR120189: reaction in the MetaNetX namespace

Reaction: acetyl-CoA (MNXM1104266) + 11E-Tetradecen-1-ol (MNXM24626) = CoA (MNXM727276) + 11E-Tetradecenyl acetate (MNXM99288)
Mass and charge balanced.
Compounds:
- acetyl-CoA (MNXM1104266; chebi:57288), C23H34N7O17P3S, charge -4, SMILES CC(=O)SCCNC(=O)CCNC(=O)[C@H](O)C(C)(C)COP(=O)([O-])OP(=O)([O-])OC[C@H]1O[C@@H](N2C=NC3=C2N=CN=C3N)[C@H](O)[C@@H]1OP(=O)([O-])[O-]
- 11E-Tetradecen-1-ol (MNXM24626; chebi:186758), C14H28O, charge 0, SMILES CC/C=C/CCCCCCCCCCO
- CoA (MNXM727276; chebi:57287), C21H32N7O16P3S, charge -4, SMILES CC(C)(COP(=O)([O-])OP(=O)([O-])OC[C@H]1O[C@@H](N2C=NC3=C2N=CN=C3N)[C@H](O)[C@@H]1OP(=O)([O-])[O-])[C@@H](O)C(=O)NCCC(=O)NCCS
- 11E-Tetradecenyl acetate (MNXM99288; chebi:179817), C16H30O2, charge 0, SMILES CC/C=C/CCCCCCCCCCOC(C)=O
EC numbers: 2.3.1

The same reaction in each source database:
- MetaCyc RXN-16556: (11E)-tetradecenol + acetyl-CoA => (11E)-tetradecen-1-yl acetate + coenzyme A
- ModelSEED rxn40548: Acetyl-CoA + (11E)-tetradec-11-enol = CoA + (11E)-tetradec-11-en-1-yl acetate
